CENPW: innate immunity interactions
Curated in InnateDB. Organism: Homo sapiens.

LYL1 interacts with CENPW (physical association; CENPW dna). chromatin immunoprecipitation array, lymphocyte, chronic myeloid leukemia cell line, PMID 18160048